hsa-miR-199b-3p
Homo sapiens, DIANA-TarBase

Experimentally supported targets (182):
AASDHPPT, ABHD17B, ACTR1B, ADO, AFDN, AKAP11, ANKMY2, ANKRD42, APLP2, ARHGEF12, ARHGEF2, ARPC1A, ASAP1, ATL3, ATP6V1A, ATRX, AUP1, AVL9, B3GNT2, BACH1, BLOC1S6, BMP2K, BRWD1, C3, C6orf62,
CACUL1, CALM2, CAPN2, CARD8, CD151, CD164, CD44, CDC42SE2, CDK17, CDK5R1, CELF1, CHORDC1, CLIP1, CMIP, CNIH3, CNOT6L, CPEB2, DCP2, DCTN1, DDI2, DDIT4, DENND1B, DGCR2, DHCR24, DIAPH2,
DIP2B, DPF2, DST, DUSP5, EDEM3, EIF4EBP2, ELK3, EMC1, EMP1, EPG5, ERGIC3, ETNK1, ETS1, EVI5, F11R, FAS, FBN1, FBXO30, FEM1C, FEN1, FH, FN1, FNBP1, FOXA2, G2E3,
G3BP1, G3BP2, GGA3, GLOD4, GNA12, GOLGA8A, GPD2, GREM1, GTF3C1, HAS3, HCFC1, HEG1, HLA-B, HNRNPD, HNRNPF, HSDL1, HSPD1, HVCN1, IMPA1, LCOR, LDAF1, LONRF3, LTBP1, LURAP1L, MAML1,
MAP3K1, MAPK8, MARCKS, MAU2, MCFD2, MCL1, MICAL2, MID1, MSN, MTHFD1L, MUC6, MYO9A, MYSM1, NDUFA12, NDUFA2, NFE2L2, NOL7, NSD1, OSBPL8, PARP1, PEDS1-UBE2V1, PLEKHA8, PLK2, PMAIP1, PRKCB,
PRPF40A, PSMA6, PTGS2, PTPRF, PURB, PYGO1, RAB7A, RABGAP1, RAD9A, RAI1, RAP2B, RBM47, RELCH, RGPD3, RGPD8, RIMS3, RPS20, RPS6KA3, RUNX1, SEC24A, SERPINE2, SIAH2, SLC6A5, SLC7A11, SMU1,
SNN, SRSF9, STAG2, STAU1, STK4, STMN1, STRIP2, SUPT16H, TACC1, TADA2B, TANK, TAOK1, TBCE, TBX3, THADA, TPD52, TPT1, TRA2B, UCK2, USO1, USP37, VEZF1, VIPAS39, VLDLR, VMA21,
WDHD1, YWHAE, YWHAZ, ZBED4, ZC3H10, ZKSCAN1, ZNF430
